peroxisome proliferator activated receptor promoter demethylation leads to Up Regulation, CD36
Key event relationship 411, AOP-Wiki
Upstream event: peroxisome proliferator activated receptor promoter demethylation
Downstream event: Up Regulation, CD36

Part of:
- LXR activation leading to hepatic steatosis (AOP 34)

Description:
After ligand binding, hepatic PPARγ heterodimerizes with retinoid X receptor and activates target genes involved in lipid storage and metabolism, such as CD36. Subsequently, the CD36 is up-regulated , next the CD36 translocates to the plasma membrane where it can markedly increase the hepatic uptake of fatty acids (FAs) from the circulation.

Biological plausibility:
PPARγ is expressed in the liver (Braissant, Foufelle, Scotto, Dauça, & Wahli, 1996) and regulates CD36 gene transcriptional activation through binding to the peroxisome-proliferator-responsive elements (PPREs) in the promoter region (Teboul et al., 2001). The CD36 is also regulated by several other ligand-sensing and lipogenic transcriptional factors, such as pregnane X receptor, liver X receptor (Zhou et al., 2008) and the aryl hydrocarbon receptor (He, Lee, Febbraio, & Xie, 2011).

Empirical evidence:
Include consideration of temporal concordance here
Mice
• on high fat diet the levels of PPARγ and CD 36 were increased, additionally inhibition of PPARγ resulted in reduction of CD36 whereas overexpression of receptor lead to overexpression of CD36 protein (Yamazaki, Shiraishi, Kishimoto, Miura, & Ezaki, 2011).
• overexpression of PPARγ2 resulted in a marked induction of s PPARγ target gene CD36 in vivo and in vitro in primary hepatocytes (Lee et al., 2012).
Compound/diet | PPARγ activation | up-regulation of CD36 | species | Study type | Reference
diet rich in saturated fat (fed butter or safflower oil as a high-fat (HF) | increase of PPAR γ mRNA (at 4 and 10 weeks) and PPAR γ protein at 4 weeks) | mRNA CD36 (at 4 and 10 weeks) | C57BL/6J mice | In vivo | (Yamazaki et al., 2011)
none | Overexpression of PPARγ | mRNA CD36 | C57BL/6 mice/ C3H | In vivo | (Lee et al., 2012)
none | Overexpression of PPARγ | mRNA CD36 | C57BL/6 mice/ C3H | In vitro | (Lee et al., 2012)
troglitazone | increase of PPAR γ mRNA | mRNA CD36 | C57BL/6J | In vivo | (Memon et al., 2000)
Table 1 Summary of the empirical support for the KER.

Quantitative understanding:
Is it known how much change in the first event is needed to impact the second?
Are there known modulators of the response-response relationships?
Are there models or extrapolation approaches that help describe those relationships?
Contradictory studies have been published investigating the role of PPARγ in the activation of CD36 gene. In contrast to previously reported direct involvement of PPAR in regulation of CD36: Sato et al. suggested an indirect mechanism (Sato, Kuriki, Fukui, & Motojima, 2002).

References:
Braissant, O., Foufelle, F., Scotto, C., Dauça, M., & Wahli, W. (1996). Differential expression of peroxisome proliferator-activated receptors (PPARs): tissue distribution of PPAR-alpha, -beta, and -gamma in the adult rat. Endocrinology, 137(1), 354–66.
He, J., Lee, J. H., Febbraio, M., & Xie, W. (2011). The emerging roles of fatty acid translocase/CD36 and the aryl hydrocarbon receptor in fatty liver disease. Experimental Biology and Medicine (Maywood, N.J.), 236(10), 1116–21. doi:10.1258/ebm.2011.011128
Lee, Y. J., Ko, E. H., Kim, J. E., Kim, E., Lee, H., Choi, H., … Kim, J. (2012). Nuclear receptor PPARγ-regulated monoacylglycerol O-acyltransferase 1 (MGAT1) expression is responsible for the lipid accumulation in diet-induced hepatic steatosis. Proceedings of the National Academy of Sciences of the United States of America, 109(34), 13656–61. doi:10.1073/pnas.1203218109
Memon, R. A., Tecott, L. H., Nonogaki, K., Beigneux, A., Moser, A. H., Grunfeld, C., & Feingold, K. R. (2000). Up-regulation of peroxisome proliferator-activated receptors (PPAR-alpha) and PPAR-gamma messenger ribonucleic acid expression in the liver in murine obesity: troglitazone induces expression of PPAR-gamma-responsive adipose tissue-specific genes in the li. Endocrinology, 141(11), 4021–31. doi:10.1210/endo.141.11.7771
Sato, O., Kuriki, C., Fukui, Y., & Motojima, K. (2002). Dual promoter structure of mouse and human fatty acid translocase/CD36 genes and unique transcriptional activation by peroxisome proliferator-activated receptor alpha and gamma ligands. The Journal of Biological Chemistry, 277(18), 15703–11. doi:10.1074/jbc.M110158200
Teboul, L., Febbraio, M., Gaillard, D., Amri, E. Z., Silverstein, R., & Grimaldi, P. A. (2001). Structural and functional characterization of the mouse fatty acid translocase promoter: activation during adipose differentiation. The Biochemical Journal, 360(Pt 2), 305–12.
Yamazaki, T., Shiraishi, S., Kishimoto, K., Miura, S., & Ezaki, O. (2011). An increase in liver PPARγ2 is an initial event to induce fatty liver in response to a diet high in butter: PPARγ2 knockdown improves fatty liver induced by high-saturated fat. The Journal of Nutritional Biochemistry, 22(6), 543–53. doi:10.1016/j.jnutbio.2010.04.009
Zhou, J., Febbraio, M., Wada, T., Zhai, Y., Kuruba, R., He, J., … Xie, W. (2008). Hepatic fatty acid transporter Cd36 is a common target of LXR, PXR, and PPARgamma in promoting steatosis. Gastroenterology, 134(2), 556–67. doi:10.1053/j.gastro.2007.11.037